Regulon: RbsR2 regulon
Species: Streptococcus agalactiae 2603V/R
Database: RegPrecise 3
Biological process: Ribose utilization
Effector: Ribose
Regulator family: LacI
Regulator locus tag: SAG0119
Regulog: RbsR2 - Streptococcaceae
Regulator type: Transcription factor
Regulation mode: repressor
Size: 6 genes in 1 operons
Method: comparative genomics reconstruction; positions are relative to the first gene's start codon

Regulated operons:
- rbsR2-rbsK-rbsD-rbsA-rbsC-rbsB. Site: TTGTGAAACCGTTTCCACAA at -38 (score 5.4). Genes: rbsR2 (SAG0119): Transcriptional repressor of ribose utilization RbsR2, LacI family; rbsK (SAG0118): Ribokinase (EC 2.7.1.15); rbsD (SAG0117): D-ribose pyranase (D-ribose mutarotase) (EC 5.5.1.n1); rbsA (SAG0116): Ribose ABC transport system, ATP-binding protein RbsA (TC 3.A.1.2.1); rbsC (SAG0115): Ribose ABC transport system, permease protein RbsC (TC 3.A.1.2.1); rbsB (SAG0114): Ribose ABC transport system, periplasmic ribose-binding protein RbsB (TC 3.A.1.2.1).
